Regulon: Fur regulon
Organism: Edwardsiella tarda EIB202
Source: RegPrecise 3
Regulator type: Transcription factor
Regulation mode: repressor (activator)
Size: 43 genes in 16 operons
Method: comparative genomics reconstruction; positions are relative to the first gene's start codon
Biological process: Iron homeostasis
Effector: Iron ion, (Fe2+)
Regulator family: FUR
Regulator locus tag: ETAE_2610
Regulog: Fur - Enterobacteriales

Regulated operons:
Operon fur
  Site: TATAATGAATCTCACTATT at -193 (score 4.4)
  fur (ETAE_2610): ferric uptake transcription regulator
Operon ETAE_1481
  Sites: GAAAATAATTATCATTATC at -61 (score 5.4); AATTATCATTATCAATTAA at -55 (score 4.1)
  ETAE_1481: TonB-dependent receptor
Operon adhE
  Sites: aAagATGAgAtTCATTcTC at -317 (score 4); GAgAtTcATtcTCATTAaa at -311 (score 4.3)
  adhE (ETAE_1508): iron-containing aldehyde-alcohol dehydrogenase
Operon phsA-phsB-phsC
  Site: AATAATAAATCTCATTTCT at -55 (score 4.1)
  phsA (ETAE_1845): thiosulfate reductase precursor
  phsB (ETAE_1844): thiosulfate reductase, 4Fe-4S subunit
  phsC (ETAE_1843): thiosulfate reductase cytochrome B subunit
Operon ETAE_2768-ETAE_2769-ETAE_2770
  Site: AAAAGTAATTATCATTTAC at -82 (score 4.5)
  ETAE_2768: iron(III) ABC transporter, periplasmic binding protein
  ETAE_2769: iron(III) ABC transporter, permease protein
  ETAE_2770: iron(III) ABC transporter, ATPase protein
Operon hpcH-PvsA-PvsB-yceE-PvsD-PvsE-ETAE_1973-PvuA
  Sites: TTGAATGAAAATCATTACC at -35 (score 4.3); GAAAATCATTACCATTATC at -29 (score 5.1); CATTACCATTATCATTAAT at -23 (score 4.1)
  hpcH (ETAE_1967): HpcH/HpaI aldolase family protein
  PvsA (ETAE_1968): siderophore biosynthesis protein
  PvsB (ETAE_1969): siderophore biosynthesis protein
  yceE (ETAE_1970): MFS_1 family transporter
  PvsD (ETAE_1971): siderophore biosynthesis protein, IucA/IucC family
  PvsE (ETAE_1972): diaminopimelate decarboxylase, siderophore biosynthesis
  ETAE_1973: FepB-like iron(iii) ABC transporter, periplasmic binding protein
  PvuA (ETAE_1974): TonB-dependent siderophore receptor
Operon sapA-sapB-sapC-sapD-sapF
  Sites: TTGAATGATAATGTTTATC at -222 (score 4.1); GATAATGTTTATCAATATC at -216 (score 4.8)
  sapA (ETAE_1870): ABC peptide transport periplasmic protein
  sapB (ETAE_1871): ABC peptide transport permease protein
  sapC (ETAE_1872): ABC peptide transport permease protein
  sapD (ETAE_1873): ABC peptide transport ATPase protein
  sapF (ETAE_1874): ABC peptide transport ATPase protein
Operon fcuA
  Sites: TATTATAAAAATCATTTTT at 15 (score 4.3); AAAAATCATTTTTATTTTT at 21 (score 4.4)
  fcuA (ETAE_0617): TonB-dependent siderophore receptor
Operon yiuB-yiuC
  Sites: GCTAATAATTTTCATTTAC at -75 (score 4.7); AATATTGATATTGATTAGC at -53 (score 4.5); GATATTGATTAGCGTTATC at -47 (score 4.8)
  yiuB (ETAE_1965): ferric-enterobactin ABC-transporter, permease component
  yiuC (ETAE_1966): ferric-enterobactin ABC transporter ATP-binding protein
Operon feoA-feoB-ETAE_3285
  Sites: GAAAACGATTATCAGTTTT at -163 (score 4.3); GATTATCAGTTTTATTATA at -157 (score 4.1)
  feoA (ETAE_3283): ferrous iron transport protein A
  feoB (ETAE_3284): ferrous iron transport protein B
  ETAE_3285: ferrous iron transport protein C
Operon gpmA
  Sites: CATGATGATAATAATTATC at -49 (score 4.6); GATAATAATTATCATTATA at -43 (score 5.3)
  gpmA (ETAE_2569): phosphoglyceromutase 1
Operon hemN1-hugX-ETAE_1795
  Sites: TCGAATGATAACTATTATC at -59 (score 4.4); GATAACTATTATCATTCAA at -53 (score 4.4)
  hemN1 (ETAE_1793): coproporphyrinogen III oxidase
  hugX (ETAE_1794): putative heme iron utilization protein
  ETAE_1795: Flavin reductase
Operon hemP-hemR-hemS-hemT-hemU-hemV
  Sites: TTATACGATAATGATTATC at -10 (score 4.1); GATAATGATTATCATTAAG at -4 (score 5.1)
  hemP (ETAE_1796): hemin uptake protein
  hemR (ETAE_1797): TonB-dependent outer membrane hemin receptor
  hemS (ETAE_1798): hemin transport protein
  hemT (ETAE_1799): hemin ABC transporter, substrate-binding protein
  hemU (ETAE_1800): hemin transport ABC permease protein
  hemV (ETAE_1801): hemin transport system ATP-binding protein
Operon mntH
  Site: GCAGTTGATAATCATTATC at -134 (score 4.5)
  mntH (ETAE_1142): Mn2+/Fe2+ transporter, NRAMP family
Operon ETAE_0613
  Sites: GATAACCATTTTTATTATC at -80 (score 4.7); CATTTTTATTATCATTTGC at -74 (score 4.1)
  ETAE_0613: putative hemolysin secretion ATP-binding protein
Operon ETAE_0614-ETAE_0615-ETAE_0616
  Site: GATAATAAAAATGGTTATC at -50 (score 4.7)
  ETAE_0614: ABC-type cobalamin/Fe3+-siderophores transport system, ATPase component
  ETAE_0615: ABC-type Fe3+-hydroxamate transport system, periplasmic component
  ETAE_0616: ABC-type Fe3+-siderophore transport system, permease component
